Category: filopodium membrane
Organism: Homo sapiens
Source: Ramilowski location, location

Members (8):
ANTXR1, ARF6, GAP43, MYO10, NF2, PALM, PDPN, VASP